Malic enzyme (gene ME3, UniProt Q8TBJ0, HMDBP07411, locus 11cen-q22.3)

Organism: Homo sapiens
Type: enzyme
EC: 1.1.1.40
General function: Involved in oxidoreductase activity
Domains: malic (PF00390), Malic_M (PF03949)

Pathways:
Pyruvate metabolism (map00620)

Associated metabolites:
Pyruvic acid

Gene Ontology:
Function: malic enzyme activity; malate dehydrogenase activity; oxidoreductase activity, acting on the ch-oh group of donors, nad or nadp as acceptor; oxidoreductase activity, acting on ch-oh group of donors; nad or nadh binding; ion binding; cation binding; metal ion binding; binding; nucleotide binding; catalytic activity; oxidoreductase activity
Process: metabolic process; oxidation reduction; carboxylic acid metabolic process; oxoacid metabolic process; organic acid metabolic process; cellular metabolic process; malate metabolic process; dicarboxylic acid metabolic process

References:
PMID 15489334